PG-recycling pathway of the wild type (A) and trapping of anhMurNAc-tripeptide in an ampD mutant (B)
Growth of Escherichia coli: Significance of Peptidoglycan Degradation during Elongation and Septation . Tsuyoshi Uehara, et al. J Bacteriol. 2008 Jun;190(11):3914-3922. PMC2395050, F1

PG-recycling pathway of the wild type (A) and trapping of anhMurNAc-tripeptide in an ampD mutant (B). In the wild type, [3H]DAP from the medium is incorporated into PG via addition to UDP-MurNAc-l-Ala-d-Glu as shown. After degradation of PG, the breakdown products containing GlcNAc-anhMurNAc, e.g., GlcNAc-anhMurNAc-tetrapeptide, are imported by AmpG into the cytoplasm, where they are further degraded by NagZ, AmpD, and LdcA to release the two amino sugars, d-Ala and murein tripeptide. The tripeptide directly reenters the PG synthesis pathway (Fig. ) and GlcNAc, anhMurNAc, and d-Ala are also available for reuse. In an ampD mutant, PG breakdown products are trapped in the cytoplasm principally as anhMurNAc-tripeptide (Fig. ), leaving only GlcNAc and d-Ala available for reuse. OM, outer membrane; IM, inner membrane; black squares, radioactive DAP; gray squares, nonradioactive DAP; gray circles, GlcNAc; white squares, MurNAc; white squares with triangles, anhMurNAc; white circles, d/l-Ala; diamonds, d-Glu.

Automatic matches of the figure's words to Homo sapiens gene names (unchecked): MPL, MPI, DAP
